Taurine
Eremias argus, Comparative Toxicogenomics Database, MeSH D013654

Effects on cell and tissue processes:
- [cyfluthrin results in decreased regulation of cellular metabolic process] which results in decreased abundance of Taurine, in Liver (PMID 32203733)
